MNXR169232: reaction in the MetaNetX namespace

Reaction: 1,2-didodecanoyl-3-O-[alpha-D-galactosyl-(1->6)-beta-D-galactosyl]-sn-glycerol + H2O = dodecanoyl-3-O-[alpha-D-galactosyl-(1->6)-beta-D-galactosyl]-sn-glycerol + dodecanoate
Not balanced or not checked.
Compounds:
- 1,2-didodecanoyl-3-O-[alpha-D-galactosyl-(1->6)-beta-D-galactosyl]-sn-glycerol (MNXM163074; chebi:90337), C39H72O15, charge 0, SMILES CCCCCCCCCCCC(=O)OC[C@H](CO[C@@H]1O[C@H](CO[C@H]2O[C@H](CO)[C@H](O)[C@H](O)[C@H]2O)[C@H](O)[C@H](O)[C@H]1O)OC(=O)CCCCCCCCCCC
- H2O (WATER; mnx:WATER), H2O, charge 0, SMILES [H]O[H]
- dodecanoyl-3-O-[alpha-D-galactosyl-(1->6)-beta-D-galactosyl]-sn-glycerol (MNXM163360; chebi:90359), C15H26O13*2, charge 0, SMILES [*]OC[C@H](CO[C@@H]1O[C@H](CO[C@H]2O[C@H](CO)[C@H](O)[C@H](O)[C@H]2O)[C@H](O)[C@H](O)[C@H]1O)O[*]
- dodecanoate (MNXM402; chebi:18262), C12H23O2, charge -1, SMILES CCCCCCCCCCCC(=O)[O-]

The same reaction in each source database:
- Rhea 48516: 1,2-didodecanoyl-3-O-[alpha-D-galactosyl-(1->6)-beta-D-galactosyl]-sn-glycerol + H2O = dodecanoyl-3-O-[alpha-D-galactosyl-(1->6)-beta-D-galactosyl]-sn-glycerol + dodecanoate + H(+)
